pyrimidine deoxyribonucleotides de novo biosynthesis I

Organism: Escherichia coli K-12 MG1655
Source: EcoCyc 27.1

Steps:
1. UDP + a reduced thioredoxin => dUDP + an oxidized thioredoxin + H2O (EC 1.17.4.1; UDPREDUCT-RXN)
   enzyme: UDP reductase, encoded by nrdB (b2235) + nrdA (b2234); evidence: experimental, PMID 357894, 67110. Note: Glutaredoxin may substitute for thioredoxin in the reaction.  The reduction of UDP by purified enzyme from Escherichia coli strain KK546 has been shown using a coupled spectrophotometric assay in which the oxidation of NADPH was measured [PMID 357894]. The reduction of [3H]UDP was demonstrated in ether-permeabilized cells of Escherichia coli CR34, a derivative of E. coli K-12 [PMID 67110].
2. dUDP + ATP => dUTP + ADP (EC 2.7.4.6; DUDPKIN-RXN)
   enzyme: dUDP kinase, encoded by ndk (b2518); evidence: computational, PMID 4364654. Note: This reaction was demonstrated using enzyme purified from Salmonella enterica serovar Typhimurium (Salmonella typhimurium) [PMID 4364654].
3. dUTP + H2O => H+ + dUMP + diphosphate (EC 3.6.1.23, 3.6.1.9; DUTP-PYROP-RXN)
   enzyme: dUTP pyrophosphohydrolase, encoded by nudI (b2251); Km dUTP 830 µM, dUTP 2200 µM; kcat dUTP 4.7 /s, dUTP 22 /s; evidence: experimental, PMID 16766526, 22941086, 29551348, 31173659
   enzyme: dUTP diphosphatase, encoded by dut (b3640); cofactors: Mg2+; inhibited by dUDP (competitive), EDTA, 2'-deoxyuridine 5'-α,β-imido-diphosphate (competitive), EGTA, o-phenanthroline; Km dUTP 0.59 µM, dUTP 0.28 µM, dUTP 0.2 µM, dUTP 9.9 µM, dUTP 0.21 µM, dUTP 0.5 µM, dUTP 0.18 µM, dUTP 0.22 µM, dUTP 12 µM; kcat dUTP 5.15 /s, dUTP 58.3333 /s, dUTP 5.8 /s, dUTP 6 /s, dUTP 11 /s, dUTP 14.7 /s; evidence: experimental, PMID 346589, 8798636, 319455, 148458, 3030754, 8142479, 8735843, 9261872, 9462846, 12071646, 12721364, 15208312, 17932923, 18597482, 19761402. Note: The activity was first identified in E. coli B [PMID 13868387, 13901467, 14085395] (strain R2 is a variant of E. coli B; noted in [PMID 4291202]).  The pH optimum shown below was determined in potassium phosphate buffer [PMID 346589].  While [PMID 346589] found the presence of Zn2+ in the purified protein, the enzyme purified by [PMID 3030754] lacked Zn2+, but contained substoichiometric amounts of Mg2+. dUTP·Mg2+ is considered to be the true substrate [PMID 8798636]. The enzyme is active even in the absence of a divalent metal ion, with a kcat of 4.5 s^-1 [PMID 12721364].
4. a 5,10-methylene-tetrahydrofolate + dUMP => dTMP + a 7,8-dihydrofolate (EC 2.1.1.45; THYMIDYLATESYN-RXN)
   enzyme: thymidylate synthase, encoded by thyA (b2827); cofactors: Mg2+; activated by 2-mercaptoethanol; inhibited by a 5,10-methylene-tetrahydrofolate (competitive); Km dUMP 2.4 µM, a 5,10-methylene-tetrahydrofolate 15 µM, dUMP 1.3 µM, dUMP 2.7 µM, a 5,10-methylene-tetrahydrofolate 16 µM, a 5,10-methylene-tetrahydrofolate 14 µM, dUMP 10 µM, F-dUMP 110 µM, F-dUMP 113 µM, dUMP 10.4 µM; kcat dUMP 8.7 /s, dUMP 3.6 /s, dUMP 3.2 /s; evidence: experimental, PMID 42538, 370779, 6340111, 3278315, 1932030, 9100016, 23611499, 28715177. Note: The E. coli B enzyme has been studied; e.g. see [PMID 13998281, 5337157, 1095583].  Thymidylate synthase appears to be activated by an interaction with the ribosome [PMID 28715177].
5. dTMP + ATP => dTDP + ADP (EC 2.7.4.12, 2.7.4.13, 2.7.4.9; DTMPKI-RXN)
   enzyme: dTMP kinase, encoded by tmk (b1098); cofactors: Mg2+; inhibited by dCTP, ATP, Na+, K+, 5-iodo-2'-dUMP (competitive), dTTP, ammonium, dUMP (competitive); Km dUMP 450 µM, dTMP 13 µM, 3'-azido-3'-deoxythymidine 5'-phosphate 30 µM, dTMP 2.7 µM, ATP 8 µM, ATP 40 µM, dTMP 15 µM; kcat 3'-azido-3'-deoxythymidine 5'-phosphate 6 /s, dTMP 15 /s; evidence: experimental, PMID 6319360, 8631667, 9521686, 9696781, 10491164, 34180142, 34280002. Note: The enzyme described in [PMID 4899016] was purified from E. coli B.  ATP is the best phosphoryl donor for the enzyme; CTP results in 24% of the activity compared to ATP [PMID 9696781].
6. dTDP + ATP => dTTP + ADP (EC 2.7.4.6; DTDPKIN-RXN)
   enzyme: dTDP kinase, encoded by adk (b0474); evidence: experimental, PMID 8650159
   enzyme: dTDP kinase, encoded by ndk (b2518); evidence: experimental, PMID 7730286
7. H2O + CTP => H+ + phosphate + CDP (EC 3.6.1.15; RXN-12195)
   no enzyme is linked to this step in the database
8. CDP + a reduced thioredoxin => dCDP + an oxidized thioredoxin + H2O (EC 1.17.4.1; CDPREDUCT-RXN)
   enzyme: CDP reductase, encoded by nrdB (b2235) + nrdA (b2234); evidence: experimental, PMID 357894. Note: Glutaredoxin may substitute for thioredoxin in the reaction.  The reduction of CDP by purified enzyme from Escherichia coli strain KK546 has been shown using a coupled spectrophotometric assay in which the oxidation of NADPH was measured [PMID 357894].
9. dCDP + ATP => dCTP + ADP (EC 2.7.4.6; DCDPKIN-RXN)
   enzyme: dCDP kinase, encoded by adk (b0474); evidence: experimental, PMID 8650159
   enzyme: dCDP kinase, encoded by ndk (b2518); evidence: computational, PMID 4364654. Note: This reaction was demonstrated using enzyme purified from Salmonella enterica serovar Typhimurium (Salmonella typhimurium) [PMID 4364654].

Genes (13): nrdB, nrdA, ndk, nudI, dut, thyA, tmk, adk, mazG, nrdF, nrdE, trxC, trxA

Identifier: PWY-7184
Pathway class: Metabolic Clusters; Pyrimidine Deoxyribonucleotides De Novo Biosynthesis
Part of: superpathway of pyrimidine deoxyribonucleotides de novo biosynthesis; superpathway of pyrimidine deoxyribonucleotides de novo biosynthesis (E. coli)
Linked pathways: CTP -> superpathway of pyrimidine ribonucleotides de novo biosynthesis; UDP -> superpathway of pyrimidine ribonucleotides de novo biosynthesis
